# Acetolactate synthase isozyme 2 small subunit (ilvM, b3769, UniProt P0ADG1); also called ALS-II, Acetohydroxy-acid synthase II small subunit, AHAS-II

Organism: Escherichia coli K-12 MG1655
EC: 2.2.1.6
General function: Involved in acetolactate synthase activity
Specific function: 2 pyruvate = 2-acetolactate + CO(2)

## Reactions
2-Acetolactate + Carbon dioxide <=> 2 Pyruvic acid (R00006; PMID 22102590)
2 Pyruvic acid => 2-Acetolactate + Carbon dioxide (R00006; PMID 22102590)

## Metabolites
(S)-2-Acetolactate; 2-Aceto-2-hydroxy-butyrate; 2-Acetolactate; 2-Ketobutyric acid; Carbon dioxide; Hydrogen ion; Pyruvic acid; Thiamine pyrophosphate

## References
PMID 9278503, PMID 1379743, PMID 16738553, PMID 3897211, PMID 3550695, PMID 1569580